RHEA:42220: 1-heptadecanoyl-sn-glycero-3-phosphate + (5Z,8Z,11Z,14Z)-eicosatetraenoyl-CoA = 1-heptadecanoyl-2-(5Z,8Z,11Z,14Z)-eicosatetraenoyl-sn-glycero-3-phosphate + CoA

Participants:
- 1-heptadecanoyl-sn-glycero-3-phosphate [1-heptadecanoyl-sn-glycero-3-phosphate(2−)]: CHEBI:74554; formula C20H39O7P, charge -2; SMILES CCCCCCCCCCCCCCCCC(=O)OC[C@@H](O)COP(=O)([O-])[O-]
- (5Z,8Z,11Z,14Z)-eicosatetraenoyl-CoA [arachidonoyl-CoA(4−)]: CHEBI:57368; formula C41H62N7O17P3S, charge -4; SMILES CCCCC/C=C\C/C=C\C/C=C\C/C=C\CCCC(=O)SCCNC(=O)CCNC(=O)[C@H](O)C(C)(C)COP(=O)([O-])OP(=O)([O-])OC[C@H]1O[C@@H](n2cnc3c(N)ncnc32)[C@H](O)[C@@H]1OP(=O)([O-])[O-]
- 1-heptadecanoyl-2-(5Z,8Z,11Z,14Z)-eicosatetraenoyl-sn-glycero-3-phosphate [1-heptadecanoyl-2-arachidonoyl-sn-glycero-3-phosphate(2−)]: CHEBI:78768; formula C40H69O8P, charge -2; SMILES CCCCC/C=C\C/C=C\C/C=C\C/C=C\CCCC(=O)O[C@H](COC(=O)CCCCCCCCCCCCCCCC)COP(=O)([O-])[O-]
- CoA [coenzyme A(4−)]: CHEBI:57287; formula C21H32N7O16P3S, charge -4; SMILES CC(C)(COP(=O)([O-])OP(=O)([O-])OC[C@H]1O[C@@H](n2cnc3c(N)ncnc32)[C@H](O)[C@@H]1OP(=O)([O-])[O-])[C@@H](O)C(=O)NCCC(=O)NCCS
Reaction SMILES (left to right): CCCCCCCCCCCCCCCCC(=O)OC[C@@H](O)COP(=O)([O-])[O-].CCCCC/C=C\C/C=C\C/C=C\C/C=C\CCCC(=O)SCCNC(=O)CCNC(=O)[C@H](O)C(C)(C)COP(=O)([O-])OP(=O)([O-])OC[C@H]1O[C@@H](N2C=NC3=C2N=CN=C3N)[C@H](O)[C@@H]1OP(=O)([O-])[O-]>>CCCCC/C=C\C/C=C\C/C=C\C/C=C\CCCC(=O)O[C@H](COC(=O)CCCCCCCCCCCCCCCC)COP(=O)([O-])[O-].CC(C)(COP(=O)([O-])OP(=O)([O-])OC[C@H]1O[C@@H](N2C=NC3=C2N=CN=C3N)[C@H](O)[C@@H]1OP(=O)([O-])[O-])[C@@H](O)C(=O)NCCC(=O)NCCS
Status: approved, chemically balanced.

Enzymes curated in Swiss-Prot (3 proteins, 3 organisms):
- Homo sapiens (Human): AGPAT3, 1-acyl-sn-glycerol-3-phosphate acyltransferase gamma (Q9NRZ7; physiological direction left-to-right; experimental; PMID:21173190)
- Mus musculus (Mouse): Agpat3, 1-acyl-sn-glycerol-3-phosphate acyltransferase gamma (Q9D517; physiological direction left-to-right; by similarity)
- Pongo abelii (Sumatran orangutan) (Pongo pygmaeus abelii): AGPAT3, 1-acyl-sn-glycerol-3-phosphate acyltransferase gamma (Q5RA57; physiological direction left-to-right; by similarity)

Literature: PMID:21173190
